2-Aminopurine
Mus musculus, Comparative Toxicogenomics Database, MeSH D015075

2-Aminopurine results in increased expression of:
- Cyp2a5 (PMID 11853694)

Interactions in context:
- 2-Aminopurine inhibits the reaction [[TNF protein co-treated with TNFSF11 protein] results in increased expression of ACP5 protein] (PMID 25739386)
- 2-Aminopurine affects the reaction [LEP protein affects the expression of ADGRE1 mRNA] (PMID 24150608)
- 2-Aminopurine inhibits the reaction [[TNF protein co-treated with TNFSF11 protein] results in increased expression of ATP6V0D2 protein] (PMID 25739386)
- 2-Aminopurine inhibits the reaction [[TNF protein co-treated with TNFSF11 protein] results in increased expression of CALCR protein] (PMID 25739386)
- 2-Aminopurine inhibits the reaction [LEP protein affects the expression of CCL2 mRNA] (PMID 24150608)
- 2-Aminopurine inhibits the reaction [Tetrachlorodibenzodioxin results in increased activity of CYP1A1 protein] (PMID 1312672)
- 2-Aminopurine inhibits the reaction [Tetrachlorodibenzodioxin results in increased expression of CYP1A1 mRNA] (PMID 1312672)
- 2-Aminopurine inhibits the reaction [TNF protein results in increased phosphorylation of EIF2AK2 protein] (PMID 25739386)
- 2-Aminopurine inhibits the reaction [TNF protein promotes the reaction [TNFSF11 protein results in increased expression of FOS protein]] (PMID 25739386)
- 2-Aminopurine affects the reaction [LEP protein affects the expression of IL6 mRNA] (PMID 24150608)
- 2-Aminopurine affects the reaction [LEP protein affects the expression of TNF mRNA] (PMID 24150608)
- 2-Aminopurine inhibits the reaction [TNF protein results in increased phosphorylation of MAPK1 protein] (PMID 25739386)
- 2-Aminopurine inhibits the reaction [TNF protein results in increased phosphorylation of MAPK3 protein] (PMID 25739386)
- 2-Aminopurine inhibits the reaction [[TNF protein co-treated with TNFSF11 protein] results in increased expression of MATK protein] (PMID 25739386)
- 2-Aminopurine inhibits the reaction [TNF protein affects the localization of NFATC1 protein] (PMID 25739386)
- 2-Aminopurine inhibits the reaction [TNF protein promotes the reaction [TNFSF11 protein results in increased expression of NFATC1 protein]] (PMID 25739386)
- 2-Aminopurine inhibits the reaction [TNF protein affects the localization of NFKB1 protein] (PMID 25739386)
- 2-Aminopurine inhibits the reaction [TNF protein results in increased phosphorylation of NFKBIA protein] (PMID 25739386)
- 2-Aminopurine inhibits the reaction [TNF protein affects the localization of RELA protein] (PMID 25739386)

Effects on cell and tissue processes:
- 2-Aminopurine inhibits the reaction [TNF protein results in increased bone resorption], in Bone Marrow, Macrophages (PMID 25739386)
- 2-Aminopurine results in decreased cell population proliferation, in Spleen, B-Lymphocytes (PMID 9058596)
- 2-Aminopurine inhibits the reaction [TNF protein affects cellular calcium ion homeostasis], in RAW 264.7 Cells (PMID 25739386)
- 2-Aminopurine inhibits the reaction [TNF protein promotes the reaction [TNFSF11 protein results in increased multinuclear osteoclast differentiation]], in Bone Marrow, Macrophages, Cells, Cultured (PMID 25739386)
- 2-Aminopurine inhibits the reaction [TNF protein promotes the reaction [TNFSF11 protein results in increased osteoclast differentiation]], in RAW 264.7 Cells (PMID 25739386)
